Toll Like Receptor 2 (TLR2) Cascade

Organism: Homo sapiens
Source: Reactome R-HSA-181438; GO: toll-like receptor 2 signaling pathway (GO:0034134)

TLR2 is involved in recognition of peptidoglycan from gram-positive bacteria, bacterial lipoproteins, mycoplasma lipoprotein and mycobacterial products. It is quite possible that recognition of at least some other TLR2 ligands may be assisted by additional accessory proteins, particularly in association with TLR1 or TLR6. TLR2 is expressed constitutively on macrophages, dendritic cells, and B cells, and can be induced in some other cell types, including epithelial cells. TLR1 and TLR6, on the other hand, are expressed almost ubiquitously (Muzio et al. 2000). TLR2 may be a sensor and inductor of specific defense processes, including oxidative stress and cellular necrosis initially spurred by microbial compounds.
Evidence (PubMed): 10820283

Part of: Toll-like Receptor Cascades
Contains the pathways:
- Toll Like Receptor TLR6:TLR2 Cascade
- Toll Like Receptor TLR1:TLR2 Cascade

Genes (sub-pathways included) (112): AGER, ALPK1, APP, ATF1, ATF2, BTK, BTRC, CASP8, CD14, CD36, CHUK, CREB1, CUL1, DUSP3, DUSP4, DUSP6, DUSP7, ECSIT, ELK1, FBXW11, FGA, FGB, FGG, FOS, HMGB1, IKBIP, IKBKB, IKBKG, IRAK1, IRAK2, IRAK3, IRAK4, JUN, LRRC14, LY96, MAP2K1, MAP2K3, MAP2K4, MAP2K6, MAP2K7, MAP3K1, MAP3K7, MAP3K8, MAPK1, MAPK10, MAPK11, MAPK14, MAPK3, MAPK7, MAPK8, MAPK9, MAPKAPK2, MAPKAPK3, MEF2A, MEF2C, MYD88, N4BP1, NFKB1, NFKB2, NFKBIA, NFKBIB, NKIRAS1, NKIRAS2, NLRC5, NLRX1, NOD1, NOD2, PELI1, PELI2, PELI3, PPP2CA, PPP2CB, PPP2R1A, PPP2R1B, PPP2R5D, RELA, RIPK2, RPS27A, RPS6KA1, RPS6KA2, RPS6KA3, RPS6KA5, S100A1, S100A12, S100A8, S100A9, S100B, SAA1, SIGIRR, SKP1, SOCS1, TAB1, TAB2, TAB3, TIFA, TIRAP, TLR1, TLR2, TLR4, TLR6, TNIP2, TP53, TRAF2, TRAF6, UBA52, UBB, UBC, UBE2N, UBE2V1, USP14, USP18, VRK3
Chlamydia trachomatis D/UW-3/CX genes: mip
Neisseria meningitidis MC58 genes: porB
Severe acute respiratory syndrome coronavirus 2 genes: N